1,2-diacylglycerol 3-alpha-glucosyltransferase/glucuronosyltransferase
KEGG ortholog K27597
EC: 2.4.1.337, 2.4.1.-

## Reactions catalysed
- UDP-glucose + 1,2-Diacyl-sn-glycerol <=> UDP + 1,2-Diacyl-3-alpha-D-glucosyl-sn-glycerol (R10850)

## Pathways
- Glycerolipid metabolism (map00561)

## Functional classification
- KEGG Orthology (KO) > Brite Hierarchies > Protein families: metabolism > Glycosyltransferases
- Enzymes > 2. Transferases > 2.4  Glycosyltransferases > 2.4.1  Hexosyltransferases > 2.4.1.337  1,2-diacylglycerol 3-alpha-glucosyltransferase
- Glycosyltransferases > Glycolipid biosynthesis > Glycoglycerolipid

## Cross-references
- COG: COG0438
- GO: 0047228
- CAZy: GT4

## References
- Semeniuk A et al. A bifunctional glycosyltransferase from Agrobacterium tumefaciens synthesizes monoglucosyl and glucuronosyl diacylglycerol under phosphate deprivation. J Biol Chem 289:10104-14 (2014) doi:10.1074/jbc.M113.519298
